Histidine metabolism
Organism: Homo sapiens
Source: KEGG-PC, pathway

Members (16):
ALDH3A1, ALDH3A2, AMDHD1, AOC1, ASPA, CARNS1, CNDP1, CNDP2, DDC, FTCD, HAL, HDC, HNMT, METTL6, Q53YE7, UROC1